Organism: Brucella abortus (strain 2308)

Sub-pathway: L-seryl-tRNA(Sec) from L-serine and tRNA(Sec)
Step 1 of 1: Serine--tRNA ligase, gene serS (BAB1_0904), UniProt Q2YNM6, EC 6.1.1.11
  tRNA(Ser) + L-serine + ATP = L-seryl-tRNA(Ser) + AMP + diphosphate + H(+) [RHEA:12292]
  tRNA(Sec) + L-serine + ATP = L-seryl-tRNA(Sec) + AMP + diphosphate + H(+) [RHEA:42580]
  Location: Cytoplasm
  Evidence for the pathway: by sequence model

Pathway: selenocysteinyl-tRNA(Sec) biosynthesis (aminoacyl-trna biosynthesis) in Brucella abortus (strain 2308).
